Purine metabolism in Saccharomyces cerevisiae S288C
Subsystem of Smallbone2013 - Yeast metabolic model with linlog rate law (BioModels BIOMD0000000471), a genome-scale metabolic model of Saccharomyces cerevisiae S288C. It holds 24 reactions.
The model assigns no subsystems; reactions are grouped by the KEGG pathway of their KEGG reaction, so a group may be only a fragment of its pathway.

reaction | equation | compartment | EC | gene rule | PMID
r_0142: adenosine kinase | adenosine + ATP <-> ADP + AMP | cell | - | - | -
r_0148: adenylate kinase | AMP + ATP <-> 2 ADP | cell | - | - | -
r_0154: adenylyl-sulfate kinase | 5'-adenylyl sulfate + ATP <-> 3'-phospho-5'-adenylyl sulfate + ADP | cell | - | - | -
r_0800: nucleoside diphosphate kinase | ATP + GDP <-> ADP + GTP | cell | - | - | -
r_0915: phosphoribosylpyrophosphate amidotransferase | L-glutamine + PRPP <-> 5-phosphoribosylamine + diphosphate + L-glutamate | cell | - | - | -
r_0914: phosphoribosylglycinamidine synthetase | 5-phosphoribosylamine + ATP + L-glycine <-> 5-phospho-ribosyl-glycineamide + ADP + phosphate | cell | - | - | -
r_0499: glycinamide ribotide transformylase | 10-formyl-THF + 5-phospho-ribosyl-glycineamide <-> 5'-phosphoribosyl-N-formylglycineamide + THF | cell | - | - | -
r_0079: 5'-phosphoribosylformyl glycinamidine synthetase | 5'-phosphoribosyl-N-formylglycineamide + ATP + L-glutamine <-> 5'-phosphoribosyl-N-formylglycineamidine + ADP + L-glutamate + phosphate | cell | - | - | -
r_0855: phopshoribosylaminoimidazole synthetase | 5'-phosphoribosyl-N-formylglycineamidine + ATP <-> 5'-phosphoribosyl-5-aminoimidazole + ADP + phosphate | cell | - | - | -
r_0911: phosphoribosylaminoimidazole-carboxylase | 5'-phosphoribosyl-5-aminoimidazole + carbon dioxide + ATP <-> phosphoribosyl-carboxy-aminoimidazole + ADP + phosphate | cell | - | - | -
r_0908: phosphoribosyl amino imidazolesuccinocarbozamide synthetase | ATP + L-aspartate + phosphoribosyl-carboxy-aminoimidazole <-> 5'-phosphoribosyl-4-(N-succinocarboxamide)-5-aminoimidazole + ADP + phosphate | cell | - | - | -
r_0151: adenylosuccinate lyase (AICAR) | 5'-phosphoribosyl-4-(N-succinocarboxamide)-5-aminoimidazole <-> AICAR + fumarate | cell | - | - | -
r_0912: phosphoribosylaminoimidazolecarboxamide formyltransferase | 10-formyl-THF + AICAR <-> phosphoribosyl-formamido-carboxamide + THF | cell | - | - | -
r_0570: inosine monophosphate cyclohydrolase | phosphoribosyl-formamido-carboxamide <-> IMP | cell | - | - | -
r_0153: adenylosuccinate synthase | GTP + IMP + L-aspartate <-> adenylo-succinate + GDP + phosphate | cell | - | - | -
r_0152: adenylosuccinate lyase | adenylo-succinate <-> AMP + fumarate | cell | - | - | -
r_0565: IMP dehydrogenase | IMP + NAD <-> NADH + xanthosine-5-phosphate | cell | - | - | -
r_0514: GMP synthase | ATP + L-glutamine + xanthosine-5-phosphate <-> AMP + diphosphate + GMP + L-glutamate | cell | - | - | -
r_0528: guanylate kinase | ATP + GMP <-> ADP + GDP | cell | - | - | -
r_0962: pyruvate kinase | ADP + phosphoenolpyruvate <-> ATP + pyruvate | cell | - | - | -
r_0970: ribonucleoside-triphosphate reductase (ATP) | ATP + TRX1 <-> dATP + TRX1 disulphide | cell | - | - | -
r_0974: ribonucleotide reductase | ADP + TRX1 <-> dADP + TRX1 disulphide | cell | - | - | -
r_0978: ribonucleotide reductase | GDP + TRX1 <-> dGDP + TRX1 disulphide | cell | - | - | -
r_0330: deoxyguanylate kinase (dGMP:ATP) | ADP + dGDP <-> ATP + dGMP | cell | - | - | -